# loganate O-methyltransferase
KEGG ortholog K28464
Symbol: LAMT
EC: 2.1.1.50

Reactions catalysed
S-Adenosyl-L-methionine + Loganate <=> S-Adenosyl-L-homocysteine + Loganin (R03554)
S-Adenosyl-L-methionine + Secologanate <=> S-Adenosyl-L-homocysteine + Secologanin (R05834)

Pathways
Monoterpenoid biosynthesis (map00902)
Biosynthesis of secondary metabolites (map01110)

Functional classification
Enzymes > 2. Transferases > 2.1  Transferring one-carbon groups > 2.1.1  Methyltransferases > 2.1.1.50  loganate O-methyltransferase

Cross-references
GO: 0030749

References
Murata J et al. The leaf epidermome of Catharanthus roseus reveals its biochemical specialization. Plant Cell 20:524-42 (2008) doi:10.1105/tpc.107.056630
